D-galactose 6-phosphate degradation in Streptococcus mutans serotype c (strain ATCC 700610 / UA159)

Class: Carbohydrate metabolism

Sub-pathway: D-tagatose 6-phosphate from D-galactose 6-phosphate
Step 1 of 1: Galactose-6-phosphate isomerase subunit LacA, gene lacA (SMU_1496), UniProt P26423, EC 5.3.1.26
  aldehydo-D-galactose 6-phosphate = keto-D-tagatose 6-phosphate [RHEA:13033]
  Evidence for the pathway: by sequence model
Step 1 of 1: Galactose-6-phosphate isomerase subunit LacB, gene lacB (SMU_1495), UniProt P26424, EC 5.3.1.26
  aldehydo-D-galactose 6-phosphate = keto-D-tagatose 6-phosphate [RHEA:13033]
  Evidence for the pathway: by sequence model
